EGFR signaling promotes inflammation and cancer stem-like activity in inflammatory breast cancer
EGFR signaling promotes inflammation and cancer stem-like activity in inflammatory breast cancer. Xiaoping Wang, et al. Oncotarget. 2017 Sep 15;8(40):67904-67917. PMC5620223, F7

EGFR signaling upregulates the expression of COX-2, which subsequently increases the production of prostaglandins such as PGE2 and PGF2α in IBC cells; the activation of the COX-2 pathway upregulates the transcription of Nodal and activates Nodal signaling, which subsequently regulates IBC stemness.

Text mining of the figure suggests these Homo sapiens genes: EGF, NODAL, EGFR, SMAD2, SMAD3, SMAD4
